MNXR185827: reaction in the MetaNetX namespace

Reaction: acetyl-CoA (MNXM1104266) + Protein-L-lysine (MNXM680858) = 2 H(+) (MNXM1) + N(6)-acetyl-L-lysine residue (MNXM726992) + CoA (MNXM727276)
Mass and charge balanced.

The same reaction in each source database:
- ModelSEED rxn44612: Acetyl-CoA + Protein-L-lysine = CoA + H+ + Tubulin-acetyl-L-lysine
